MNXR204341: reaction in the MetaNetX namespace

Reaction: (2E)-dodecenoyl-CoA (MNXM1104661) + (S)-carnitine (MNXM1105736) = O-[(5Z)-dodecenoyl]carnitine (MNXM158861) + CoA (MNXM727276)
Mass and charge balanced.
Compounds:
- (2E)-dodecenoyl-CoA (MNXM1104661; chebi:57330), C33H52N7O17P3S, charge -4, SMILES CCCCCCCCC/C=C/C(=O)SCCNC(=O)CCNC(=O)[C@H](O)C(C)(C)COP(=O)([O-])OP(=O)([O-])OC[C@H]1O[C@@H](N2C=NC3=C2N=CN=C3N)[C@H](O)[C@@H]1OP(=O)([O-])[O-]
- (S)-carnitine (MNXM1105736; chebi:11060), C7H15NO3, charge 0, SMILES C[N+](C)(C)C[C@@H](O)CC(=O)[O-]
- O-[(5Z)-dodecenoyl]carnitine (MNXM158861; chebi:73053), C19H35NO4, charge 0, SMILES CCCCCC/C=C\CCCC(=O)OC(CCC(=O)[O-])[N+](C)(C)C
- CoA (MNXM727276; chebi:57287), C21H32N7O16P3S, charge -4, SMILES CC(C)(COP(=O)([O-])OP(=O)([O-])OC[C@H]1O[C@@H](N2C=NC3=C2N=CN=C3N)[C@H](O)[C@@H]1OP(=O)([O-])[O-])[C@@H](O)C(=O)NCCC(=O)NCCS

The same reaction in each source database:
- VMH C121CPT1: L-Carnitine + trans-Dodec-2-enoyl-CoA => Coenzyme A + dodecenoyl carnitine
